Polypeptide chain elongation in Acinetobacter baumannii (strain AB307-0294)

Class: Protein biosynthesis

Member: Elongation factor P, gene efp (ABBFA_001035), UniProt B7GZ38
  Location: Cytoplasm
  Function: Involved in peptide bond synthesis. Alleviates ribosome stalling that occurs when 3 or more consecutive Pro residues or the sequence PPG is present in a protein, possibly by augmenting the peptidyl transferase activity of the ribosome. Modification of Lys-34 is required for alleviation.
  Evidence for the pathway: by sequence model
